Taste receptor type 2 member 16 (gene TAS2R16, UniProt Q9NYV7, HMDBP08039, locus 7q31.1-q31.3|7q31); also called T2R16

Organism: Homo sapiens
Location: Membrane; Multi-pass membrane protein
General function: Involved in G-protein coupled receptor activity
Specific function: Gustducin-coupled receptor implicated in the perception of bitter compounds in the oral cavity and the gastrointestinal tract. Signals through PLCB2 and the calcium-regulated cation channel TRPM5
Domains: TAS2R (PF05296)

Associated metabolites
Calcium

Gene Ontology
Component: cell part; integral to membrane; intrinsic to membrane; membrane part
Function: g-protein coupled receptor activity; receptor activity; signal transducer activity; molecular transducer activity; transmembrane receptor activity
Process: sensory perception of taste; sensory perception of chemical stimulus; sensory perception; neurological system process; system process; multicellular organismal process; g-protein coupled receptor protein signaling pathway; cell surface receptor linked signaling pathway; signaling pathway; signaling

References
PMID 15489334, PMID 12690205, PMID 12853948, PMID 10761934, PMID 15496549, PMID 10761935, PMID 15759003, PMID 12139982, PMID 11696554, PMID 12581520, PMID 12379855, PMID 16385453